# URI1 prefoldin co-chaperone
Type: complex
Organism: Homo sapiens
Identifier: SIGNOR-C514
Members: PFDN6, URI1, PDRG1, UXT, PFDN2

Curated causal relations that act on it:
- PDRG1 (p53 and DNA damage-regulated protein 1) is a component of URI1 prefoldin co-chaperone (complex).
  Evidence (PMID 30484151; Homo sapiens): In humans, the R2TP complex consists of orthologous proteins named RUVBL1, RUVBL2, RPAP3, and PIH1D1 and the PFDL module is composed of two α (UXT and URI1) and four β subunits (PFDN2, PFDN6, PDRG1, and one of them likely duplicated) as well as two additional members, the RNA polymerase II subunit POLR2E/RPB5, and WDR92
- PFDN2 (Prefoldin subunit 2) is a component of URI1 prefoldin co-chaperone (complex).
  Evidence (PMID 30484151; Homo sapiens): In humans, the R2TP complex consists of orthologous proteins named RUVBL1, RUVBL2, RPAP3, and PIH1D1 and the PFDL module is composed of two α (UXT and URI1) and four β subunits (PFDN2, PFDN6, PDRG1, and one of them likely duplicated) as well as two additional members, the RNA polymerase II subunit POLR2E/RPB5, and WDR96
- PFDN6 (Prefoldin subunit 6) is a component of URI1 prefoldin co-chaperone (complex).
  Evidence (PMID 30484151; Homo sapiens): In humans, the R2TP complex consists of orthologous proteins named RUVBL1, RUVBL2, RPAP3, and PIH1D1 and the PFDL module is composed of two α (UXT and URI1) and four β subunits (PFDN2, PFDN6, PDRG1, and one of them likely duplicated) as well as two additional members, the RNA polymerase II subunit POLR2E/RPB5, and WDR95
- URI1 (Unconventional prefoldin RPB5 interactor 1) is a component of URI1 prefoldin co-chaperone (complex).
  Evidence (PMID 30484151; Homo sapiens): In humans, the R2TP complex consists of orthologous proteins named RUVBL1, RUVBL2, RPAP3, and PIH1D1 and the PFDL module is composed of two α (UXT and URI1) and four β subunits (PFDN2, PFDN6, PDRG1, and one of them likely duplicated) as well as two additional members, the RNA polymerase II subunit POLR2E/RPB5, and WDR94
- UXT (Protein UXT) is a component of URI1 prefoldin co-chaperone (complex).
  Evidence (PMID 30484151; Homo sapiens): In humans, the R2TP complex consists of orthologous proteins named RUVBL1, RUVBL2, RPAP3, and PIH1D1 and the PFDL module is composed of two α (UXT and URI1) and four β subunits (PFDN2, PFDN6, PDRG1, and one of them likely duplicated) as well as two additional members, the RNA polymerase II subunit POLR2E/RPB5, and WDR93